MNXR202252: reaction in the MetaNetX namespace

Reaction: reduced [NADPH--hemoprotein reductase] (MNXM1090405) + an omega-methyl-medium-chain fatty acid (MNXM1561241) + O2 (MNXM735438) = oxidized [NADPH--hemoprotein reductase] (MNXM1090406) + an omega-hydroxy-medium-chain fatty acid (MNXM1561242) + H2O (WATER)
Not balanced or not checked.
Compounds:
- reduced [NADPH--hemoprotein reductase] (MNXM1090405; rheaG:11964)
- an omega-methyl-medium-chain fatty acid (MNXM1561241; chebi:194240), C2H3O2*, charge -1, SMILES C[*]C(=O)[O-]
- O2 (MNXM735438; chebi:15379), O2, charge 0, SMILES O=O
- oxidized [NADPH--hemoprotein reductase] (MNXM1090406; rheaG:11965)
- an omega-hydroxy-medium-chain fatty acid (MNXM1561242; chebi:194241), C2H3O3*, charge -1, SMILES O=C([O-])[*]CO
- H2O (WATER; mnx:WATER), H2O, charge 0, SMILES [H]O[H]

The same reaction in each source database:
- Rhea 75279: an omega-methyl-medium-chain fatty acid + reduced [NADPH--hemoprotein reductase] + O2 = an omega-hydroxy-medium-chain fatty acid + oxidized [NADPH--hemoprotein reductase] + H2O + H(+)
